# EXOSC1
Organism: Homo sapiens
Identifier: Q9Y3B2
Protein name: Exosome complex component CSL4

Regulation collected from pathway and interaction resources:
1. Binding partners, no direction known: EXOSC10 [HINT, IntAct; PMID 11812149, 21255825, 25043052, 26496610, 33961781]; EXOSC4 [HINT, HPRD, IntAct, Lit-BM-17, SPIKE; PMID 11719186, 12419256, 12788944, 20531386, 25043052, 26496610, 33961781, 15231747, 16189514]; EXOSC5 [HINT, HPRD, HuRI, IntAct, Lit-BM-17, SPIKE; PMID 11812149, 12419256, 17174896, 25043052, 26496610, 29906447, 30217970, 33961781, 34133714, 15231747, 19060904, 25416956, 27107012, 31515488, 32296183, 16189514]; EXOSC6 [HINT, Lit-BM-17; PMID 12419256, 17174896, 25043052, 26496610, 29906447, 30047866, 33961781, 15231747]; EXOSC7 [HINT, HPRD, IntAct, Lit-BM-17, SPIKE; PMID 11719186, 11812149, 12419256, 12788944, 25043052, 26496610, 33961781, 26186194, 16189514]; EXOSC8 [HINT, HuRI, IntAct, Lit-BM-17, SPIKE; PMID 17174896, 25043052, 26496610, 29906447, 33961781, 34133714, 15231747, 32296183, 26186194, 17145710]; EXOSC9 [HINT, HPRD; PMID 11719186, 12419256, 12788944, 25043052, 26496610, 33961781]; KCTD1 [HuRI, IntAct; PMID 25416956, 32296183]; NUP160 [HPRD, SPIKE; PMID 15231747, 17145710]; REL [HuRI, IntAct; PMID 25416956, 31515488]; UPF2 [HPRD, SPIKE; PMID 15231747]

Intercellular roles and location: intracellular